Schematic indicating the pathway from Micronucleus formation to activation of the cGAS-STING pathway, and canonical and non-canonical routes to Type I interferon response
The emerging links between chromosomal instability (CIN), metastasis, inflammation and tumour immunity. Andréa E. Tijhuis, et al. Mol Cytogenet. 2019;12:17. PMC6518824, Fig. 3

Candidate Homo sapiens genes, from OCR of the figure and alias matching: CGAS, IRF3, RELB
